2-hexynyladenosine-5'-N-ethylcarboxamide
organism not stated, Comparative Toxicogenomics Database, MeSH C076864

Interactions in context:
- 2-hexynyladenosine-5'-N-ethylcarboxamide binds to and results in increased activity of ADORA2A protein (PMID 9300315)
